Possible Homo sapiens genes, matched automatically to the figure's text: STX5, MTOR, CAD

Caption: Nomogram based on STX5 expression level to predict 1-year, 3-year, and 5-year survival rates of HCC patients, difference in expression, and functional phenotype of STX5 in hepatocellular carcinoma cells and regulation of the PI3K/mTOR signaling pathway by STX5, an important molecular target of drug therapy of liver cancer recurrence and metastasis.
Paper: STX5 Inhibits Hepatocellular Carcinoma Adhesion and Promotes Metastasis by Regulating the PI3K/mTOR Pathway. Bin Zhang, et al. J Clin Transl Hepatol. 2023 Jun 28;11(3):572-583. PMC10037512, F6
Pathway figure: Mechanism of STX5 involvement in HCC metastasis
